Organism: Solanum lycopersicum (Tomato) (Lycopersicon esculentum)

Member: Cytochrome P450 85A1, gene CYP85A1, UniProt Q43147, EC 1.14.14.-
  6-deoxocastasterone + reduced [NADPH--hemoprotein reductase] + O2 => 6alpha-hydroxycastasterone + oxidized [NADPH--hemoprotein reductase] + H2O + H(+) [RHEA:69875] PMID:15710611
  6alpha-hydroxycastasterone + reduced [NADPH--hemoprotein reductase] + O2 => castasterone + oxidized [NADPH--hemoprotein reductase] + 2 H2O + H(+) [RHEA:69879] PMID:15710611
  6-deoxocastasterone + 2 reduced [NADPH--hemoprotein reductase] + 2 O2 => castasterone + 2 oxidized [NADPH--hemoprotein reductase] + 3 H2O + 2 H(+) [RHEA:70031] PMID:15710611
  Cofactors: heme
  Location: Membrane; Single-pass membrane protein
  Function: Catalyzes the C6-oxidation step in brassinosteroids biosynthesis (PubMed:15710611). Converts 6-deoxocastasterone (6-deoxoCS) to castasterone (CS) (PubMed:15710611, PubMed:9990098). May also convert 6-deoxoteasterone (6-deoxoTE) to teasterone (TE), 3-dehydro-6-deoxoteasterone (6-deoxo3DT, 6-deoxo3DHT) to 3-dehydroteasterone (3DT, 3-DHT), and 6-deoxotyphasterol (6-deoxoTY) to typhasterol (TY), but not castasterone (CS) to brassinolide (BL) (PubMed:15710611).
  Evidence for the pathway: experimental (PMID:15710611, PMID:9990098)
Member: Cytochrome P450 85A3, gene CYP85A3, UniProt Q50LE0, EC 1.14.14.180, 1.14.14.179
  6-deoxocastasterone + reduced [NADPH--hemoprotein reductase] + O2 => 6alpha-hydroxycastasterone + oxidized [NADPH--hemoprotein reductase] + H2O + H(+) [RHEA:69875] PMID:15710611
  6alpha-hydroxycastasterone + reduced [NADPH--hemoprotein reductase] + O2 => castasterone + oxidized [NADPH--hemoprotein reductase] + 2 H2O + H(+) [RHEA:69879] PMID:15710611
  castasterone + reduced [NADPH--hemoprotein reductase] + O2 = brassinolide + oxidized [NADPH--hemoprotein reductase] + H2O + H(+) [RHEA:69923] PMID:15710611
  6-deoxocastasterone + 2 reduced [NADPH--hemoprotein reductase] + 2 O2 => castasterone + 2 oxidized [NADPH--hemoprotein reductase] + 3 H2O + 2 H(+) [RHEA:70031] PMID:15710611
  Cofactors: heme
  Location: Membrane; Single-pass membrane protein
  Evidence for the pathway: experimental (PMID:15710611)
Member: Steroid 5-alpha-reductase DET2, gene DET2, UniProt Q5K2N1, EC 1.3.1.22
  a 3-oxo-5alpha-steroid + NADP(+) = a 3-oxo-Delta(4)-steroid + NADPH + H(+) [RHEA:54384] PMID:15993049
  Regulation: Repressed by steroid (4-MA, VG106, PD91, PD17, Finasteride) and non-steroid (AS601811, AFA27, AFA76, AFA131, AFA192) inhibitors; steroid inhibitors are generally more efficient.
  Location: Membrane; Multi-pass membrane protein
  Evidence for the pathway: experimental (PMID:15993049)

Pathway: brassinosteroid biosynthesis (plant hormone biosynthesis) in Solanum lycopersicum (Tomato) (Lycopersicon esculentum).
